MNXR185737: reaction in the MetaNetX namespace

Reaction: DNA-Ligase-L-lysine-adenylate + diphosphate + H(+) = BCCP-monomers + ATP
Mass and charge balanced.
Compounds:
- DNA-Ligase-L-lysine-adenylate (MNXM1091485; seedM:cpd37258), C16H24N7O7P*2, charge 0, SMILES [*][NH2+][C@@H](CCCCNP(=O)([O-])OC[C@H]1O[C@@H](N2C=NC3=C(N)N=CN=C32)[C@H](O)[C@@H]1O)C([*])=O
- diphosphate (MNXM11; chebi:33019), HO7P2, charge -3, SMILES [H]OP(=O)([O-])OP(=O)([O-])[O-]
- H(+) (MNXM1; mnx:PROTON), H, charge 1, SMILES [H+]
- BCCP-monomers (MNXM16230; seedM:cpd22422), C6H14N2O*2, charge 2, SMILES [*][NH2+][C@@H](CCCC[NH3+])C([*])=O
- ATP (MNXM3; chebi:30616), C10H12N5O13P3, charge -4, SMILES NC1=NC=NC2=C1N=CN2[C@@H]1O[C@H](COP(=O)([O-])OP(=O)([O-])OP(=O)([O-])[O-])[C@@H](O)[C@H]1O

The same reaction in each source database:
- ModelSEED rxn44455: ATP + BCCP-monomers = PPi + 2 H+ + DNA-Ligase-L-lysine-adenylate
